C11476 (cpd19109) in ModelSEED biochemistry

formula C5H10O5, charge 0, mass 150.0; SMILES O=C[C@@H](O)[C@H](O)[C@@H](O)CO; InChIKey PYMYPHUHKUWMLA-WISUUJSJSA-N

Synonyms: aldehydo-L-xylose; L(+)-Xylose; L-Xyl; L-xylo-pentose; L-xylose; WURCS=2.0/1,1,0/[o121h]/1/; linear L-xylose

KEGG C11476; MetaCyc CPD-15378, L-XYLOSE; ChEBI 17979

Formed in:
- H2O [inside] + ATP [inside] + C11476 [outside] => ADP [inside] + Phosphate [inside] + H+ [inside] + C11476 [inside] (rxn18466, EC 3.6.3.17)
- C11476 [outside] <=> C11476 [inside] (rxn29478)
- H+ [outside] + C11476 [outside] <=> H+ [inside] + C11476 [inside] (rxn29651)
- H2O + (LAra)1(*)2 <=> C11476 (rxn39650)
Consumed in:
- NADP + C11476 <=> NADPH + H+ + L-Xylono-1,4-lactone (rxn20018, EC 1.1.1.113)
- C11476 <=> L-xylopyranose (rxn44890)